Caption: A) Transcriptional activity of PGC-1α is tightly linked to its acetylation status. GCN5 and PCAF were shown to acetylate PGC-1α, which decreases its activity. TIP60, p300 and SRC-1/3 are other acetyltransferases known to interact with PGC-1α, without any evidence that they influence the acetylation of PGC-1α. B) In the fed state, insulin signaling inactivates PGC-1α through the AKT pathway. In the fasted state, glucagon signaling induces PGC-1α via the CREB pathway. Activation of PGC-1α results in upregulation of its target genes which are involved in mitochondrial biogenesis, gluconeogenesis in the liver, and glucose uptake in other tissues.
Paper: GCN5 ACETYLTRANSFERASE IN CELLULAR ENERGETIC AND METABOLIC PROCESSES. Beste Mutlu, et al. Biochim Biophys Acta Gene Regul Mech. ;1864(2):194626-194626. PMC7854474, F2
Pathway figure: Function and regulation of PGC-1A during nutrient sensing
